Regulator: ING1 (inhibitor of growth family member 1)
Species: Homo sapiens
Database: CollecTRI2
Regulator class: candidate transcription cofactor
Content: signed links from curated resources and from text mining of abstracts (ExTRI2); counts in brackets are statements of an increase or a decrease

Activated targets (18):
- PMAIP1 (phorbol-12-myristate-13-acetate-induced protein 1): ExTRI2; PMID 37072777
- FADD (Fas associated via death domain): ExTRI2; PMID 20681406
- ITGAL (integrin subunit alpha L): ExTRI2; PMID 20615577
- CDKN2A (cyclin dependent kinase inhibitor 2A): ExTRI2 (4 up, 0 down); PMID 21896275
- MDM2 (MDM2 proto-oncogene): ExTRI2 (2 up, 1 down); PMID 19085961, 11850840, 16607280
- TP53 (tumor protein p53): ExTRI2, TRRUST, SIGNOR (15 up, 2 down); PMID 15662138, 16325212, 32831651, 15191662, 11850840, 10779915, 14522900, 17332334 and 6 more
- RPP14 (ribonuclease P/MRP subunit p14): ExTRI2; PMID 19085961
- MMP10 (matrix metallopeptidase 10): ExTRI2; PMID 26306560
- HSPA4 (heat shock protein family A (Hsp70) member 4): ExTRI2; PMID 17030616
- PPP3R1 (protein phosphatase 3 regulatory subunit B, alpha): ExTRI2; PMID 29158107
- MMP3 (matrix metallopeptidase 3): ExTRI2; PMID 26306560
- BAX (BCL2 associated X, apoptosis regulator): ExTRI2, TRRUST, SIGNOR (12 up, 2 down); PMID 15662138, 16325212, 12243754, 17332334, 15191662, 19082896, 19085961, 32831651 and 2 more
- CDKN1A (cyclin dependent kinase inhibitor 1A): ExTRI2, TRRUST, SIGNOR (24 up, 2 down); PMID 14522900, 16325212, 10660101, 12760804, 11850840, 16581770, 18655775, 14642087 and 8 more
- MMP1 (matrix metallopeptidase 1): ExTRI2; PMID 26306560, 12429989
- CD8B (CD8 subunit beta): ExTRI2; PMID 9701038
- SIRT2 (sirtuin 2): ExTRI2; PMID 32831651
- CASP3 (caspase 3): ExTRI2, TRRUST, SIGNOR (6 up, 0 down); PMID 15662138, 32831651, 16325212
- ESR1 (estrogen receptor 1): ExTRI2 (7 up, 0 down); PMID 14718790, 14630091

Repressed targets (17):
- AFP (alpha fetoprotein): ExTRI2, TRRUST, SIGNOR (1 up, 8 down); PMID 14522900
- BBC3 (BCL2 binding component 3): ExTRI2; PMID 37072777
- BCL2 (BCL2 apoptosis regulator): ExTRI2 (1 up, 1 down); PMID 12370827, 19085961
- BMI1 (BMI1 proto-oncogene, polycomb ring finger): ExTRI2; PMID 37459799
- CCNB1 (cyclin B1): ExTRI2 (0 up, 3 down); PMID 11956069
- CXCL8 (C-X-C motif chemokine ligand 8): ExTRI2 (0 up, 2 down); PMID 20615577
- DEK (DEK proto-oncogene): ExTRI2 (0 up, 2 down); PMID 11956069
- IL2 (interleukin 2): ExTRI2; PMID 20527875
- ING2 (inhibitor of growth family member 2): ExTRI2; PMID 27305909
- MPO (myeloperoxidase): ExTRI2 (0 up, 2 down); PMID 29035880
- SLC7A11 (solute carrier family 7 member 11): ExTRI2; PMID 37156453
- SNAI1 (snail family transcriptional repressor 1): ExTRI2; PMID 37459799
- SPP1 (secreted phosphoprotein 1): ExTRI2 (0 up, 2 down); PMID 11956069
- TPT1 (tumor protein, translationally-controlled 1): ExTRI2 (1 up, 1 down); PMID 11956069
- TSHZ1 (teashirt zinc finger homeobox 1): ExTRI2; PMID 37459799
- TWIST1 (twist family bHLH transcription factor 1): ExTRI2 (0 up, 3 down); PMID 37459799
- XPO1 (exportin 1): ExTRI2; PMID 29729696

Targets with no sign in the literature, given a positive sign by the database's default rules (11):
- ANGPT2 (angiopoietin 2): ExTRI2; PMID 20066899
- DGCR8 (DGCR8 microprocessor complex subunit): ExTRI2; PMID 20179197
- EPCAM (epithelial cell adhesion molecule): ExTRI2; PMID 12659687, 21044305, 14965442, 15569986, 17693421
- FAT1 (FAT atypical cadherin 1): TRRUST; PMID 15743678
- MMP2 (matrix metallopeptidase 2): ExTRI2; PMID 12429989
- MMP9 (matrix metallopeptidase 9): ExTRI2; PMID 12429989
- PCNA (proliferating cell nuclear antigen): ExTRI2, TRRUST; PMID 18691180
- PIK3C3 (phosphatidylinositol 3-kinase catalytic subunit type 3): ExTRI2; PMID 33376201
- PISD (phosphatidylserine decarboxylase): ExTRI2; PMID 33376201
- PSD2 (pleckstrin and Sec7 domain containing 2): ExTRI2; PMID 33376201
- STMN1 (stathmin 1): ExTRI2; PMID 8125092
